# assimilatory nitrate reductase (PA1779); also called nasC; nasA

Organism: Pseudomonas aeruginosa PAO1
Location: Cytoplasmic
General function: oxidation-reduction process
Specific function: electron carrier activity, oxidoreductase activity, 4 iron, 4 sulfur cluster binding, molybdenum ion binding, nitrate reductase activity

## Gene Ontology
Function: electron carrier activity; oxidoreductase activity; 4 iron, 4 sulfur cluster binding; molybdenum ion binding; nitrate reductase activity
Process: oxidation-reduction process